RND2 (Homo sapiens): relations recorded in Comparative Toxicogenomics Database
Gene-to-gene relations here were derived automatically, often by joining two papers through a shared chemical. They need not mean that one gene acts on the other.

RND2 has its expression controlled by NOG [PMID 27188386]; TGFB1 [PMID 30165855].
RND2 is affected by 17beta-estradiol [PMID 30165855]; 2,3,7,8-tetrachlorodibenzodioxine [PMID 18796159, 21215274, 27913140]; 5-aza-2'-deoxycytidine [PMID 23300844]; 5-fluorouracil [PMID 16101138]; Lactic Acid [PMID 30851411]; Mercury [PMID 21606628]; Resveratrol [PMID 23557933]; S-(1,2-dichlorovinyl)-L-cysteine [PMID 35811015]; acetylsalicylic acid [PMID 11906190]; acrylamide [PMID 32763439]; all-trans-retinoic acid [PMID 21934132]; aristolochic acid A [PMID 33212167]; benzo[a]pyrene [PMID 27901495]; bisphenol A [PMID 30816183, 31715268, 32156529, 32528016]; carbamazepine [PMID 25979313]; cisplatin [PMID 23300844]; dorsomorphin [PMID 27188386]; doxorubicin [PMID 29803840]; folic acid [PMID 21867686, 25629700]; lipopolysaccharide [PMID 35811015]; methylmercury chloride [PMID 28001369]; p-chloromercuribenzoic acid [PMID 26272509, 27188386]; phenylmercury acetate [PMID 26272509, 27188386]; sunitinib [PMID 31533062]; tamoxifen [PMID 15590111].
RND2 is affected by trichostatin A [PMID 24935251, 26272509, 27188386]; triclosan [PMID 30510588]; urethane [PMID 28818685]; valproic acid [PMID 23179753, 24383497, 26272509, 27188386, 28001369].